HIV leading to diastolic dysfunction via TMAO and the gut
Transmethylamine‐N‐Oxide Is Associated With Diffuse Cardiac Fibrosis in People Living With HIV. Nalini A. Colaco, et al. J Am Heart Assoc. 2021 Aug 17;10(16):e020499. PMC8475032, F2

HIV and the intestinal microbiome interact substantially, leading to gut permeability, inflammation, and immune activation and microbial translocation. TMAO is upregulated in this pathway and is associated with diffuse myocardial fibrosis, which may be a precursor to structural heart disease and diastolic dysfunction. Figure created with Biorender.com. HFpEF indicates heart failure with preserved ejection fraction; and TMAO, transmethylamine‐N‐oxide.
